Pathway: glycine biosynthesis
Organism: Tropheryma whipplei (strain Twist) (Whipple's bacillus)

Class: Amino-acid biosynthesis

Sub-pathway: glycine from L-serine
Step 1 of 1: Serine hydroxymethyltransferase, gene glyA (TWT_635), UniProt P66805, EC 2.1.2.1
  (6R)-5,10-methylene-5,6,7,8-tetrahydrofolate + glycine + H2O = (6S)-5,6,7,8-tetrahydrofolate + L-serine [RHEA:15481]
  Cofactors: pyridoxal 5'-phosphate
  Location: Cytoplasm
  Evidence for the pathway: by sequence model
